ERCC1-XPF(ERCC4)
Signalling relations curated in SPIKE. Organism: Homo sapiens.
5' ENDONUCLEASE

- Complex with members: ERCC1, ERCC4
- Upstream: XPA activates (+) ERCC1-XPF(ERCC4) by physical interaction, acting on ERCC1 [Tsodikov 2007, PMID 17948053]
- Downstream: ERCC1-XPF(ERCC4) activates (+) Damage processing by dephosphorylation [Fousteri 2008, PMID 18166977]
- Downstream: ERCC1-XPF(ERCC4) activates (+) the regulation of ssDNA by dsDNA, acting on dsDNA [Niedernhofer 2004, PMID 15199134]
- Downstream: ERCC1-XPF(ERCC4) activates (+) the regulation of DSB by ICL, acting on ICL [de Laat 1998, PMID 9525876]
- Interacts with: MSH2 (IP) [PMID 14706347]